MNXR189916: ITP:D-Tagatose 6-phosphate 1-phosphotransferase Galactose metabolism

Reaction: ITP (MNXM1103428) + D-tagatofuranose 6-phosphate (MNXM1107945) = D-tagatofuranose 1,6-bisphosphate (MNXM1103932) + IDP (MNXM1104559) + H(+) (MNXM1)
Mass and charge balanced.
Compounds:
- ITP (MNXM1103428; chebi:61402), C10H11N4O14P3, charge -4, SMILES O=C1NC=NC2=C1N=CN2[C@@H]1O[C@H](COP(=O)([O-])OP(=O)([O-])OP(=O)([O-])[O-])[C@@H](O)[C@H]1O
- D-tagatofuranose 6-phosphate (MNXM1107945; chebi:58695), C6H11O9P, charge -2, SMILES O=P([O-])([O-])OC[C@H]1OC(O)(CO)[C@@H](O)[C@H]1O
- D-tagatofuranose 1,6-bisphosphate (MNXM1103932; chebi:58694), C6H10O12P2, charge -4, SMILES O=P([O-])([O-])OC[C@H]1OC(O)(COP(=O)([O-])[O-])[C@@H](O)[C@H]1O
- IDP (MNXM1104559; chebi:58280), C10H11N4O11P2, charge -3, SMILES O=C1NC=NC2=C1N=CN2[C@@H]1O[C@H](COP(=O)([O-])OP(=O)([O-])[O-])[C@@H](O)[C@H]1O
- H(+) (MNXM1; mnx:PROTON), H, charge 1, SMILES [H+]
EC numbers: 2.7.1.11 (6-phosphofructokinase)

The same reaction in each source database:
- BiGG r0611 (ITP:D-Tagatose 6-phosphate 1-phosphotransferase Galactose metabolism): H+ + IDP C10H11N4O11P2 + D-tagatofuranose 1,6-bisphosphate(4-) = ITP C10H11N4O14P3 + D-tagatofuranose 6-phosphate(2-)
- KEGG R03239 (ITP:D-tagatose 6-phosphate 1-phosphotransferase): ITP + D-Tagatose 6-phosphate <=> IDP + D-Tagatose 1,6-bisphosphate
- ModelSEED rxn02317 (ITP:D-Tagatose 6-phosphate 1-phosphotransferase; ITP:D-tagatose 6-phosphate 1-phosphotransferase; R03239): ITP + D-Tagatose 6-phosphate = H+ + IDP + D-Tagatose 1,6-biphosphate
- ModelSEED rxn32571 (ITP:D-Tagatose 6-phosphate 1-phosphotransferase; ITP:D-tagatose 6-phosphate 1-phosphotransferase; rxn753_p): ITP + D-Tagatose 6-phosphate = H+ + IDP + D-Tagatose 1,6-biphosphate
- VMH r0611: ITP(3-) + D-tagatofuranose 6-phosphate(2-) => h + IDP(3-) + D-tagatofuranose 1,6-bisphosphate(4-)
